Possible Homo sapiens genes, matched automatically to the figure's text: TRADD, TRAF2, TAB1, TAB2, MYD88, TRAF4, IRAK1, TRAF6

Caption: Schematic diagram for the mechanism by which the ASFV I10L protein suppresses the host cell proinflammatory responses. The ASFV pI10L can inhibit the TNF-α- and IL-1β-triggered inflammatory responses by targeting IKKβ. pI10L inhibits the phosphorylation of IKKβ by reducing the K63-linked ubiquitination of NEMO and hinders the association of IKKβ with its substrates IκBα and p65, leading to reduced phosphorylation of IκBα and p65, as well as the nuclear translocation of p65, and subsequently the expression of proinflammatory cytokines.
Paper: The African swine fever virus I10L protein inhibits the NF-κB signaling pathway by targeting IKKβ . Xing Chen, et al. J Virol. 2023 Sep;97(9):e00569-23. PMC10537781, F9
Pathway figure: African swine fever virus I10L protein inhibits the NFKB signaling pathway by targeting IKKB
